MNXR120188: alcohol-forming fatty acyl-CoA reductase (NADPH)

Reaction: 2 H(+) + 11E-Tetradecen-1-ol + 2 NADP(+) + CoA = trans-tetradec-11-enoyl-CoA + 2 NADPH
Mass and charge balanced.
EC numbers: 1.2.1.84 (alcohol-forming fatty acyl-CoA reductase (NADPH))

The same reaction in each source database:
- MetaCyc RXN-16555: (11E)-tetradecenoyl-CoA + 2 NADPH + 2 H+ => (11E)-tetradecenol + coenzyme A + 2 NADP+
- ModelSEED rxn46476: 2 NADPH + 2 H+ + (11E)-Tetradecenoyl-CoA = 2 NADP + CoA + (11E)-tetradec-11-enol
